# ERI1 exoribonuclease 3
KEGG ortholog K18418
Symbol: ERI3, PINT1
EC: 3.1.-.-

Functional classification
- KEGG Orthology (KO) > Brite Hierarchies > Protein families: genetic information processing > Chromosome and associated proteins
- Chromosome and associated proteins > Eukaryotic type > Gene silencing > RNA interference (RNAi) pathway > Other RNAi proteins

Genes in model organisms
- Homo sapiens (human): ERI3
- Mus musculus (house mouse): Eri3
- Caenorhabditis elegans (nematode): M02B7.2, R02D3.8
- Rattus norvegicus (rat): Eri3

References
- Spielhaupter C and Schatzl HM. PrPC directly interacts with proteins involved in signaling pathways. J Biol Chem 276:44604-12 (2001) PMID:11571277
